Organism: Saccharomyces cerevisiae S288C
EC: 2.7.1.24
Location: Endoplasmic reticulum. Mitochondrion. Nucleus.
General function: Involved in dephospho-CoA kinase activity
Specific function: Catalyzes the phosphorylation of the 3'-hydroxyl group of dephosphocoenzyme A to form coenzyme A

Pathways
Pantothenate and CoA biosynthesis (PW002463); beta-Alanine metabolism (PW002381); Pantothenate and CoA biosynthesis (ec00770); beta-Alanine metabolism (ec00410)

Reactions
Dephospho-CoA + Adenosine triphosphate => hydron + ADP + Coenzyme A

Metabolites
Coenzyme A; Adenosine triphosphate; Dephospho-CoA; hydron; ADP

Gene Ontology
Function: nucleoside binding; purine nucleoside binding; adenyl nucleotide binding; adenyl ribonucleotide binding; ATP binding; kinase activity; catalytic activity; dephospho-CoA kinase activity; transferase activity; transferase activity, transferring phosphorus-containing groups; binding
Process: cofactor metabolic process; coenzyme metabolic process; coenzyme biosynthetic process; coenzyme A biosynthetic process; metabolic process; cellular metabolic process

References
PMID 9169867, PMID 17322287, PMID 14690591, PMID 14562106, PMID 16823961, PMID 19266201

Protein: Dephospho-CoA kinase CAB5 (CAB5, YDR196C, UniProt Q03941); also called DPCK, Dephosphocoenzyme A kinase